Relations of Homo sapiens GAS2L2 in Comparative Toxicogenomics Database, through Pathway Commons

GAS2L2 is affected by aflatoxin B1 [PMID 22100608]; benzo[a]pyrene [PMID 27901495, 30157460, 30453624, 32234424]; ethylparaben [PMID 37690743]; fonofos [PMID 22847954]; parathion [PMID 22847954]; sodium arsenite [PMID 34032870]; terbufos [PMID 22847954].